One subsystem of iIS312_Trypomastigote, a genome-scale metabolic model of Trypanosoma cruzi Dm28c: 4 reactions and 2 genes.

- L-Glutamate 5-semialdehyde <=> 1-Pyrroline-5-carboxylate + H2O + H+ in the mitochondria. L glutamate 5 semialdehyde dehydratase  reversible  mitochondrial, no gene assigned. Rhea 28237, 28234; KEGG R03314; MetaNetX MNXR99897.
- 1-Pyrroline-5-carboxylate + 2 H2O + NAD+ => L-Glutamate + H+ + NADH in the mitochondria. 1 pyrroline 5 carboxylate dehydrogenase  mitochondrial (EC 1.5.1.12, 1.2.1.88), encoded by TCDM_09940. Rhea 16417, 16418; KEGG R00707; MetaNetX MNXR102301.
- NAD+ + L-Proline => 1-Pyrroline-5-carboxylate + 2 H+ + NADH in the mitochondria. Proline oxidase  NAD   mitochondrial (EC 1.5.1.2, 1.5.99.8), encoded by TCDM_02525. Rhea 14106, 14105; KEGG R01248; MetaNetX MNXR102303. Closed in the default model.
- L-Glutamate 5-semialdehyde + H2O + NADP+ => L-Glutamate + 2 H+ + NADPH in the mitochondria. D1 pyrroline 5 carboxylate dehydrogenase  mitochondrial (EC 1.5.1.12), encoded by TCDM_09940. MetaNetX MNXR103378.

Subsystem: Proline Metabolism